Organism: Homo sapiens

Regulation collected from pathway and interaction resources:
PRKCA (Protein kinase C alpha type) inhibits (majority of sources) or activates [this gene product] [HPRD, NetworKIN, PhosphoPoint, PhosphoSite, SIGNOR, Wang, iPTMnet; PMID 9353340, 17570479]
ARNT+HIF1A complex activates [this gene product] [SPIKE; PMID 14517667]
DBH+SLC18A1 complex acts on [this gene product] [CellChatDB, CellPhoneDB; PMID 29733063]
DBH+SLC18A2 complex acts on [this gene product] [CellChatDB, CellPhoneDB; PMID 29733063]
DBH+SLC6A2 complex acts on [this gene product] [CellChatDB, CellPhoneDB; PMID 29733063]
GRK2 (G protein-coupled receptor kinase 2) activates [this gene product] [RLIMS-P, Wang; PMID 9353340]
PNMT+SLC18A1 complex acts on [this gene product] [CellChatDB, CellPhoneDB; PMID 29733063]
PNMT+SLC18A2 complex acts on [this gene product] [CellChatDB, CellPhoneDB; PMID 29733063]
Signalling regulators without a cited paper, each activates [this gene product]: DBH [HPMR, Wang]; PRKCB, PRKCE, PRKCZ [Wang]
Signalling regulators without a cited paper, each acts on [this gene product]: PNMT [CellPhoneDB]
AR (Androgen receptor) regulates transcription of [this gene product] [HTRIdb; PMID 20610535]
439260 acts on [this gene product] [Guide2Pharma; PMID 7651358]
5816 acts on [this gene product] [Guide2Pharma; PMID 7651358]
Phosphorylation at Ser396 by PRKCA [HPRD, KEA, SIGNOR; PMID 9353340]
Phosphorylation at Ser402 by PRKCA [HPRD, KEA, SIGNOR; PMID 9353340]
Phosphorylation at Ser406 by PRKCA [HPRD, KEA, SIGNOR; PMID 9353340]
Phosphorylation at Ser410 by PRKCA [HPRD, KEA, PhosphoSite, SIGNOR; PMID 9353340]
Phosphorylation at Ser412 by PRKCA [HPRD, KEA, PhosphoSite, SIGNOR; PMID 9353340]
Binding partners, no direction known: ADRA1A [HINT, HPRD; PMID 12888550, 14645668, 15525470]; AP2M1 [HPRD, Lit-BM-17, SPIKE; PMID 12644451, 16713569]; FLNC [HPRD, SPIKE; PMID 15525470, 17145710]; PPP1R9B [HPRD, SPIKE; PMID 17464283]

Intercellular roles and location: adhesion, cell adhesion, cell surface, extracellular, intracellular, plasma membrane, plasma membrane transmembrane, receptor, transmembrane

Target: ADRA1B
Identifier: P35368
Protein name: Alpha-1B adrenergic receptor